SynGO synapse annotation of Ctbp1
Organism: Mus musculus
Type: Gene Ontology causal activity model
Rationale: Figure 2. By performing an ultrastructural analysis of small glutamatergic spine synapses in 4-5-week-old cultured hippocampal slices obtained from Ctbp1 KO mice and their wild-type (WT) siblings, the authors identify that loss of CtBP1 does not affect the overall number of SVs in the presynaptic terminals (table S1) but, rather, triggers their redistribution from membrane-distal to membrane-proximal areas. This does not occur when counting the number of SVs within 0-2 nm of the active zone but does occur when counting the number of SVs within 0-5 or 0-40 or 0-100 nm of the active zone (table S1) Authors also indicate that CtBP1 regulates the size of docked SVs (SV diameter of docked SVs within 0-2 nm of AZ is larger in CtBP1 KO synapses, table S1).. Experimental description: Cells and tissues used in this study were obtained from Wistar rats, Sprague-Dawley rats, C57BL/6N mice and Ctbp1tm1Sor (Ctbp1 KO) mouse strain (Hildebrand and Soriano, 2002) backcrossed to C57BL/6N. Animals of both sexes were used.

Annotated activities:
1. activity of Ctbp1 [PMID 32075774]
   part of: synaptic vesicle clustering (occurs in glutamatergic synapse (part of hippocampal formation)) [PMID 32075774]

Gene products: Ctbp1